Janus kinase/signal transducers and activators of transcription (JAK/STAT) pathway []
Emerging therapeutic options for myelofibrosis: a Canadian perspective. Vikas Gupta, et al. Am J Blood Res. 2012;2(3):170-186. PMC3484412, Figure 2

The Janus kinase/signal transducers and activators of transcription (JAK/STAT) pathway []. Reprinted by permission from Macmillan Publishers Ltd: Nature Reviews Drug Discovery 2004;3:555-64, copyright 2004.

Candidate Homo sapiens genes, from OCR of the figure and alias matching: EPO, JAK2, MTOR
